H2ax (MGI:MGI:102688)
GO-CAM causal activity model. Organism: Mus musculus.

Annotated activities:
- H2ax has damaged DNA binding [PMID 11934988]
- H2ax acts causally upstream of or within spermatogenesis [PMID 11934988]
- H2ax acts causally upstream of or within not DNA damage checkpoint signaling [PMID 11934988]
- H2ax acts causally upstream of or within double-strand break repair via homologous recombination [PMID 11934988]
- H2ax acts causally upstream of or within DNA repair [PMID 11934988]
- H2ax has protein binding; input Scml2 [PMID 25634095]
Other statements:
- H2ax (located in XY body (part of spermatocyte)) [PMID 18070917]
- H2ax (located in XY body (part of spermatocyte)) [PMID 25634095]
- H2ax (located in XY body (part of spermatocyte; existence overlaps pachytene)) [PMID 31839538]
- H2ax (located in XY body (part of spermatocyte; existence starts and ends during pachytene)) [PMID 28031483]
- H2ax (located in XY body) [PMID 20577743]
- H2ax (located in chromatin (part of spermatocyte)) [PMID 17696610]
- H2ax (located in chromatin) [PMID 15657431]
- H2ax (located in condensed nuclear chromosome (part of oocyte)) [PMID 22164254]
- H2ax (located in condensed nuclear chromosome (part of spermatocyte)) [PMID 20551173]
- H2ax (located in condensed nuclear chromosome) [PMID 26490168]
- H2ax (located in male germ cell nucleus (part of spermatocyte)) [PMID 17696610]
- H2ax (located in nucleus (part of spermatid)) [PMID 17475928]
- H2ax (located in nucleus (part of spermatocyte)) [PMID 14611631]
- H2ax (located in nucleus (part of spermatocyte)) [PMID 17912366]
- H2ax (located in nucleus (part of spermatocyte; existence overlaps leptotene; existence overlaps zygotene)) [PMID 31839538]
- H2ax (located in nucleus (part of spermatogonium)) [PMID 14611631]
- H2ax (located in nucleus) [PMID 15604234]
- H2ax (located in replication fork) [PMID 15364958]
- H2ax (located in site of double-strand break (part of spermatocyte)) [PMID 23133398]
- H2ax (located in site of double-strand break) [PMID 22699483]